17alpha,21-Dihydroxypregnenolone
KEGG compound C05487

Properties:
- Formula: C21H32O4
- Exact mass: 348.2301
- Mol weight: 348.48

Reactions:
- 17alpha-Hydroxypregnenolone + [Reduced NADPH---hemoprotein reductase] + Oxygen <=> 17alpha,21-Dihydroxypregnenolone + [Oxidized NADPH---hemoprotein reductase] + H2O (R04675, EC 1.14.14.16)
- 11-Deoxycortisol + H+ + NADH <=> 17alpha,21-Dihydroxypregnenolone + NAD+ (R04849, EC 1.1.1.145, 5.3.3.1)
- 17alpha,21-Dihydroxypregnenolone + 2 Reduced ferredoxin + Oxygen + 2 H+ <=> 11beta,17alpha,21-Trihydroxypregnenolone + 2 Oxidized ferredoxin + H2O (R04850, EC 1.14.15.4)

Pathways:
- Steroid hormone biosynthesis (map00140)

Classification:
- Lipids > ST  Sterol lipids > ST02 Steroids > ST0203 C21 steroids (gluco/mineralocorticoids, progestogins) and derivatives

Cross-references:
- CAS: 1167-48-2
- PubChem: 7846
- LIPIDMAPS: LMST02030141
- NIKKAJI: J2.756.013J
